Apoptosis Network (SBML model, repository sybila/biodivine-boolean-models) (part 1 of 2)

Publication: PMID 19422837

To understand the design principles of the molecular interaction network associated with the irreversibility of cell apoptosis and the stability of cell surviving, we constructed a Boolean network integrating both the intrinsic and extrinsic pro-apoptotic pathways with pro-survival signal transduction pathways. We performed statistical analyses of the dependences of cell fate on initial states and on input signals. The analyses reproduced the well-known pro- and anti-apoptotic effects of key external signals and network components. We found that the external GF signal by itself did not change the apoptotic ratio from randomly chosen initial states when there is no external TNF signal, but can significantly offset apoptosis induced by the TNF signal. While a complete model produces the expected irreversibility of the apoptosis process, alternative models missing one or more of four selected inter-component connections indicate that the feedback loops directly involving the caspase 3 are essential for maintaining irreversibility of apoptosis. The feedback loops involving P53 showed compensating effects when those involving caspase 3 have been removed. The GF signal significantly increases the stability of the surviving states of the network. The apoptosis network seems to use different modules by design to control the irreversibility of the apoptosis process and the stability of the surviving states. Such a design may accommodate the needed plasticity for the network to adapt to different cellular environments: depending on the strength of external pro-surviving signals, apoptosis can be induced either easily or difficultly by pro-apoptotic signal of varying strengths, but proceed with invariable irreversibility.

Compartments: extracellular; cytosol

Species
- TNF: symbol S_1; in extracellular; fixed
- GF: symbol S_23; in extracellular; fixed
- Cas12: symbol S_2; in cytosol; initial 0; levels 0-1. Caspase 12(gene/pseudogene) [Homo sapiens
- BAD: symbol S_3; in cytosol; initial 0; levels 0-1. BCL2-associated agonist of cell death [Homo sapiens (human)]
- IKK: symbol S_4; in cytosol; initial 0; levels 0-1. Inhibitor of kappa light polypeptide gene enhancer in B-cells, kinase beta [Homo sapiens(human)]
- TNFR1: symbol S_5; in cytosol; initial 0; levels 0-1. Tumor necrosis factor receptor superfamily, member 1A [Homo sapiens (human)]
- TRAF2: symbol S_6; in cytosol; initial 0; levels 0-1. TNF receptor-associated factor 2 [Homo sapiens(human)]
- IkB: symbol S_7; in cytosol; initial 0; levels 0-1. Represents the inhibitor of nuclear factor kappa-B. Inhibitor of nuclear factor kappa-B kinase subunit beta UniProt ID: O14920 Gene Name:&nb
- PIP3: symbol S_8; in cytosol; initial 0; levels 0-1. Phosphatidylinositol Triphosphate PubChem ID:
- APC: symbol S_9; in cytosol; initial 0; levels 0-1. This node represents the apoptosome complex [1]. Information about the apoptosome at (http://www.ncbi.nlm.nih.gov/mesh/?term=apoptosome).
- Apoptosis: symbol S_10; in cytosol; initial 0; levels 0-1. programmed cell death
- BclX: symbol S_11; in cytosol; initial 0; levels 0-1. BCL2-like 1 [Homo sapiens (human)]
- Cas6: symbol S_12; in cytosol; initial 0; levels 0-1. Caspase 6, apoptosis-related cysteine peptidase [Homo sapiens
- JNKK: symbol S_13; in cytosol; initial 0; levels 0-1. Mitogen-activated protein kinase kinase 4 [Homo sapiens (human)]
- TRAF: symbol S_14; in cytosol; initial 0; levels 0-1. TNF receptor-associated factor 1 [Homo sapiens(human)]
- PIP2: symbol S_15; in cytosol; initial 0; levels 0-1. Phosphatidylinositol-4,5-biphosphate Molecular Formula: C9
- GFR: symbol S_16; in cytosol; initial 0; levels 0-1. Represents "growth family receptors" in the Apoptosis Network [1].
- MEKK1: symbol S_17; in cytosol; initial 0; levels 0-1. Mitogen-activated protein kinase kinase kinase 1, E3 ubiquitin protein ligase UniProt ID: Q13233
- Cas7: symbol S_18; in cytosol; initial 0; levels 0-1. Caspase 7, apoptosis-related cysteine peptidase [Homo sapiens
- DNADamageEvent: symbol S_19; in cytosol; initial 0; levels 0-1. Represents damage to DNA [1].
- PI3K: symbol S_20; in cytosol; initial 0; levels 0-1. Phosphatidylinositol-4,5-bisphosphate 3-kinase, catalytic subunit alpha [Homo sapiens(human)]
- FADD: symbol S_21; in cytosol; initial 0; levels 0-1. Fas (TNFRSF6)-associated via death domain [Homo sapiens(human)] Uniprot ID: Q13158
- PTEN: symbol S_22; in cytosol; initial 0; levels 0-1. Phosphatase and tensin homolog
- TRADD: symbol S_24; in cytosol; initial 0; levels 0-1. TNFRSF1A-associated via death domain [Homo sapiens (human)]
- Cas9: symbol S_25; in cytosol; initial 0; levels 0-1. Caspase 9, apoptosis-related cysteine peptidase [Homo sapiens
- RIP: symbol S_26; in cytosol; initial 0; levels 0-1. Receptor (TNFRSF)-interacting serine-threonine kinase 1 [Homo sapiens(human)]
- Cas3: symbol S_27; in cytosol; initial 0; levels 0-1. Caspase 3, apoptosis-related cysteine peptidase [Homo sapiens
- BID: symbol S_28; in cytosol; initial 0; levels 0-1. BH3 interacting domain death agonist [Homo sapiens (human)] UniProt Accession ID: P55957
- AKT: symbol S_29; in cytosol; initial 0; levels 0-1.
- Mdm2: symbol S_30; in cytosol; initial 0; levels 0-1. MDM2 oncogene, E3 ubiquitin protein ligase [Homo sapiens (human)]